Target: PEG10
Organism: Homo sapiens
Identifier: Q86TG7
Protein name: Retrotransposon-derived protein PEG10

Regulation collected from pathway and interaction resources:
1. Signalling regulators without a cited paper, each inhibits PEG10: HHATL [KEGG]
2. Signalling regulators without a cited paper, each activates PEG10: MAX, MYC [Wang]
3. AR (Androgen receptor) induces transcription of PEG10 [ExTRI, HTRIdb; PMID 17369855, 20610535]
4. E2F1 (Transcription factor E2F1) induces transcription of PEG10 [TRRUST, DoRothEA confidence D; PMID 18625225]
5. E2F4 (Transcription factor E2F4) induces transcription of PEG10 [TRRUST, DoRothEA confidence D; PMID 18625225]
6. Binding partners, no direction known: EXOSC5 [HINT, HuRI; PMID 34133714]; LDOC1 [HINT, HuRI, IntAct; PMID 33961781, 25416956, 31515488, 32296183]; RTL8A [HINT, HuRI, IntAct; PMID 33961781, 32296183]; RTL8B [HINT, HuRI, IntAct; PMID 33961781, 25416956, 32296183]; RTL8C [HINT, HuRI, IntAct; PMID 33961781, 25416956, 32296183]; RTL8C [HINT, HuRI, IntAct; PMID 33961781, 25416956, 32296183]; SIAH1 [HINT, HPRD, LMPID; PMID 12810624]

Intercellular roles and location: intracellular